Calcium signaling in the CD4+ TCR pathway
Source: NCI Pathway Interaction Database, through Pathway Commons. Organism: Homo sapiens.
Genes (24): AKAP5, BATF3, CALM1, CALM2, CALM3, CD40LG, CREM, CSF2, FASLG, FKBP1A, FOS, FOSL1, IFNG, IL2, IL2RA, IL3, IL4, JUN, JUNB, NFATC1, NFATC2, NFATC3, PRKACA, PTGS2
Small molecules (2): Ca ++; tacrolimus (anhydrous)
The pairs below are inferred automatically from reactions and complexes. Any citations are for those, not for the pair itself.

Network:
Ca ++ affects CALM1 [PMID 9852580, 15381065, 15628869]; CALM2, CALM3 [PMID 9852580]; FKBP1A [PMID 1715244]; NFATC1 [PMID 1377362, 1715516, 12021260, 12351631]; NFATC2 [PMID 1377362, 1715516, 7543780, 7608202, 10788511, 11030334 and 3 more]; NFATC3 [PMID 1377362, 1715516, 8684469, 9630228, 12021260].
tacrolimus (anhydrous) affects FKBP1A.
CALM1 changes the state of NFATC2 [PMID 1377362, 1715516, 7543780, 8631904, 8799126, 10860980 and 5 more].
Each of CALM2, CALM3 changes the state of NFATC2 [PMID 1377362, 1715516, 7543780, 11030334, 12021260, 15121840].
IFNG changes the state of CALM1 [PMID 1883394, 8125934, 9846481, 10677043, 11287959, 11972023 and 17 more]; CALM2, CALM3 [PMID 1883394, 8125934, 9846481, 10677043, 11287959, 11972023 and 13 more]; FKBP1A [PMID 1715244, 1883394, 8125934, 9846481, 10677043, 11287959 and 11 more].
Each of CALM1, CALM2, CALM3 controls phosphorylation of NFATC2 [PMID 1377362, 1715516, 11030334, 12021260, 15121840].
Each of CALM1, CALM2, CALM3 controls transport of NFATC2 [PMID 1377362, 1715516, 11030334, 12021260, 15121840].
BATF3 controls expression of IL2 [PMID 1737937, 8397339, 10878360].
CREM controls expression of IL2 [PMID 1737937, 8397339, 9545284].
FOS controls expression of CD40LG [PMID 11254715]; CSF2 [PMID 7891702, 8240350, 8289796]; FASLG [PMID 8612134, 9395475, 10570264, 10970869, 19720122]; IFNG [PMID 7759501, 8623163, 12732656, 15814665, 16237086]; IL2RA [PMID 11927626, 12065418]; IL2 [PMID 1737937, 1740658, 8397339, 9545284, 10671476, 10878360 and 6 more]; IL3 [PMID 9047239]; IL4 [PMID 7749982, 8284217, 10970869, 12705856, 14573767]; PTGS2 [PMID 10816557, 11356833].
JUN controls expression of CD40LG [PMID 11254715]; CSF2 [PMID 7891702, 8240350]; FASLG [PMID 8612134, 9395475, 10570264, 10970869, 19720122]; IFNG [PMID 7759501, 8623163, 8943243, 9558063, 11786644, 11801649 and 4 more]; IL2RA [PMID 11927626, 12065418, 14660657]; IL2 [PMID 1737937, 1740658, 8397339, 9545284, 10671476, 10878360 and 6 more]; IL3 [PMID 9047239]; IL4 [PMID 7749982, 8284217, 10970869, 12705856, 14573767]; PTGS2 [PMID 10816557, 11356833, 22288910].
NFATC1 controls expression of CD40LG [PMID 11254715]; CSF2 [PMID 7891702, 8240350]; FASLG [PMID 10570264, 10970869]; IFNG [PMID 8623163, 11927626, 12732656, 15814665, 16237086]; IL2RA [PMID 11927626, 12065418]; IL2 [PMID 1737937, 8397339, 8441422, 9545284, 10671476, 10878360 and 4 more]; IL3 [PMID 9047239]; IL4 [PMID 7749982, 8284217, 8674125, 10623828, 10970869, 11956291 and 3 more]; PTGS2 [PMID 10816557, 11356833].
NFATC2 controls expression of CD40LG [PMID 11254715]; CSF2 [PMID 7891702, 8240350]; FASLG [PMID 8612134, 9395475, 10570264, 10970869]; IFNG [PMID 8623163, 10894164, 12055628, 12732656, 14607827, 15814665 and 1 more]; IL2RA [PMID 11927626, 12065418, 16873067]; IL2 [PMID 1737937, 1740658, 8397339, 8441422, 9545284, 10671476 and 8 more]; IL3 [PMID 9047239]; IL4 [PMID 7749982, 8284217, 8674125, 10894164, 10970869, 11956291 and 5 more]; PTGS2 [PMID 10816557, 11356833, 12493747].
NFATC3 controls expression of CD40LG [PMID 11254715]; CSF2 [PMID 7891702, 8240350]; FASLG [PMID 10570264, 10970869]; IFNG [PMID 8623163, 12732656, 15814665, 16237086]; IL2RA [PMID 11927626, 12065418]; IL2 [PMID 1737937, 8397339, 8441422, 9545284, 10671476, 10878360 and 4 more]; IL3 [PMID 9047239]; IL4 [PMID 7749982, 8284217, 8674125, 10970869, 11956291, 12374808 and 2 more]; PTGS2 [PMID 10816557, 11356833].
Found in complexes with one another: BATF3, JUN, NFATC1 [PMID 14681455, 23661758, 28186491, 28659618].
Found in complexes with one another: FOS, JUN, NFATC1 [PMID 7816143, 8628277, 9334186, 9443941, 9510247, 9732876 and 8 more].
Found in complexes with one another: FOSL1, JUNB, NFATC1.
Found in complexes with one another: CREM, NFATC1.
Found in complexes with one another: BATF3, JUN, NFATC2 [PMID 9510247, 12370307, 14668816, 14681455].
Found in complexes with one another: FOS, NFATC2 [PMID 9510247, 12370307, 14668816, 14681455].
Found in complexes with one another: FOSL1, JUNB, NFATC2.
Found in complexes with one another: CREM, NFATC2.
Found in complexes with one another: BATF3, JUN, NFATC3.
Found in complexes with one another: FOS, NFATC3.
Found in complexes with one another: FOSL1, JUNB, NFATC3.
Found in complexes with one another: CREM, NFATC3.
Found in complexes with one another: AKAP5, PRKACA.